MNXR134924: 12-methyl-3-hydroxy-tridecanoyl-ACP hydro-lyase

Reaction: 12-methyl-trans-tridec-2-enoyl-ACP + H2O = 12-methyl-3-hydroxy-tridecanoyl-ACP
Not balanced or not checked.
Compounds:
- 12-methyl-trans-tridec-2-enoyl-ACP (MNXM8016; seedM:cpd11564)
- H2O (WATER; mnx:WATER), H2O, charge 0, SMILES [H]O[H]
- 12-methyl-3-hydroxy-tridecanoyl-ACP (MNXM9683; seedM:cpd11563)
EC numbers: 4.2.1.0

The same reaction in each source database:
- ModelSEED rxn05427 (12-methyl-3-hydroxy-tridecanoyl-ACP hydro-lyase): 12-methyl-3-hydroxy-tridecanoyl-ACP = H2O + 12-methyl-trans-tridec-2-enoyl-ACP
